# arsR2 regulon

Organism: Corynebacterium glutamicum ATCC 13032
Source: Abasy Atlas

Repressed targets (5):
- arsB2 (cg0318), heavy metal resistance membrane protein: strong evidence
- acr3 (cg1705), arsenite efflux pump ACR3 or related permease: strong evidence
- arsC1 (cg1706), low molecular weight phosphotyrosine protein phosphatase: strong evidence
- arsC2 (cg0319), arsenate reductase: strong evidence
- cg1707, low molecular weight phosphotyrosine protein phosphatase: strong evidence

Regulator gene: cg0317
